Organism: Homo sapiens
EC: 2.4.1.25; 3.2.1.33

## Reactions catalysed
4 Amylose => Glycogen + 2 α-D-Glucose
D-Maltose => 2 α-D-Glucose

## Function
Multifunctional enzyme acting as 1,4-alpha-D-glucan:1,4-alpha-D-glucan 4-alpha-D-glycosyltransferase and amylo-1,6-glucosidase in glycogen degradation.

Enzyme or complex: Glycogen debranching enzyme (AGL, UniProt P35573)